MNXR148735: [citrate (pro-3S)-lyase] ligase

Reaction: diphosphate (MNXM11) + Citrate (pro-3S)-lyase (acetyl form) (MNXM727676) + AMP (MNXM728294) = Holo-[citrate (pro-3S)-lyase] (MNXM162949) + acetate (MNXM26) + ATP (MNXM3)
Not balanced or not checked.
Compounds:
- diphosphate (MNXM11; chebi:33019), HO7P2, charge -3, SMILES [H]OP(=O)([O-])OP(=O)([O-])[O-]
- Citrate (pro-3S)-lyase (acetyl form) (MNXM727676; sabiorkM:7242)
- AMP (MNXM728294; chebi:456215), C10H12N5O7P, charge -2, SMILES NC1=NC=NC2=C1N=CN2[C@@H]1O[C@H](COP(=O)([O-])[O-])[C@@H](O)[C@H]1O
- Holo-[citrate (pro-3S)-lyase] (MNXM162949; keggC:C04298), H4S*, charge 0, SMILES [H]S[*]([H])([H])[H]
- acetate (MNXM26; chebi:30089), C2H3O2, charge -1, SMILES CC(=O)[O-]
- ATP (MNXM3; chebi:30616), C10H12N5O13P3, charge -4, SMILES NC1=NC=NC2=C1N=CN2[C@@H]1O[C@H](COP(=O)([O-])OP(=O)([O-])OP(=O)([O-])[O-])[C@@H](O)[C@H]1O
EC numbers: 6.2.1.22 ([citrate (pro-3S)-lyase] ligase)

The same reaction in each source database:
- SABIO-RK 4134: ATP + Acetate + Citrate (pro-3S)-lyase (thiol form) = Diphosphate + AMP + Citrate (pro-3S)-lyase (acetyl form)
